Reaction: tetracenomycin F2 (MNXM1372100) + H2O (WATER) = 3,5-dioxo-6-[4,5,7-trihydroxy-3-(3-oxobutanoyl)naphthalen-2-yl]hexanoate (MNXM147762)
Mass and charge balanced.

The same reaction in each source database:
- MetaCyc: 3,5-dioxo-6-[4,5,7-trihydroxy-3-(3-oxobutanoyl)naphthalen-2-yl]hexanoate => tetracenomycin F2 + H2O
- ModelSEED: 3,5-dioxo-6-[4,5,7-trihydroxy-3-(3-oxobutanoyl)naphthalen-2-yl]hexanoate = H2O + Tcm F2

Names: ElmJ

Source identifiers: MetaCyc RXN-15412, ModelSEED rxn45317
MetaNetX MNXR119351
